Pathway figure: Mechanisms that may result in perturbed neuronal Ca2+ homeostasis in Alzheimer’s disease
Paper: Neuronal Calcium Mishandling and the Pathogenesis of Alzheimer’s Disease. Ilya Bezprozvanny, et al. Trends Neurosci. ;31(9):454-463. PMC2566585, F1

Caption: Mechanisms that may result in perturbed neuronal Ca2+ homeostasis in Alzheimer’s disease. Sequential cleavages of the β-amyloid precursor protein (APP) by β-secretase (β) and γ-secretase (γ) generates the amyloid β-peptide (Aβ). Aβ forms oligomers which can insert into the plasma membrane and form pores through which Ca2+ passes into the cytoplasm. The interaction of Aβ with the plasma membrane may be facilitated by binding to phosphatidylserine (PtdS); age/AD-related mitochondrial impairment (ATP depletion) may trigger flipping of PtdS from the inner portion of the plasma membrane to the cell surface. The PtdS flipping may also result from Ca2+ influx or release from the endoplasmic reticulum (ER) or mitochondria which can activate a phospholipid scramblase (PLSCR1). Aβ can also interact with Fe2+ and Cu+ to generate hydrogen peroxide and hydroxyl radical (OH.) resulting in membrane lipid peroxidation which generates toxic aldehydes that impair the function of membrane ion-motive ATPases (Na+ and Ca2+ pumps). As a result the membrane becomes depolarized and glutamate receptor channels (NMDAR, N-methyl-D-aspartate receptor) and voltage-dependent Ca2+ channels (VDCC) open and flux toxic amounts of Ca2+ into the cytoplasm. In addition, Aβ acts on mitochondria (either directly or indirectly by causing elevated cytoplasmic Ca2+ levels and oxidative stress) to cause increased free radical (superoxide anion radical; O2−) production, Ca2+ overload and decreased ATP production. Amyloidogenic processing also generates an intracellular APP domain (AICD) which can translocate to the nucleus and modify gene transcription in ways that perturb Ca2+ homeostasis. Studies of the presenilins (PS) have implicated ER Ca2+ mishandling in AD. PS functions as an ER Ca2+ leak channel and FAD PS mutations impair this Ca2+ leak channel function resulting in excessive accumulation of Ca2+ in the ER and, as a consequence, enhances Ca2+ release through ryanodine receptor (RyR) and IP3 receptor (IP3R) channels. There is also evidence that PS can interact directly or indirectly with RyR and SERCA (smooth endoplasmic reticulum Ca2+-ATPase) to alter ER Ca2+ release and uptake. Interaction of the protein reelin with the apolipoprotein E receptor (ApoER2) enhances Ca2+ influx through NMDA receptor channels by a mechanism involving a src family tyrosine kinsase (SFk); ApoE can block this effect of reelin. Finally, amyloidogenic APP processing may prevent α-secretase (α) cleavage of APP which would otherwise generate a secreted form of APP (sAPPα). sAPPα is normally produced in response to synaptic activity and is known to activate a signaling pathway involving cyclic guanosine monophosphate (cGMP) that activates K+ channels, thereby hyperpolarizing the membrane and reducing Ca2+ influx. The mechanisms illustrated here include abundant targets for therapeutic intervention (see also ) and one drug that targets the NMDA receptor (memantine) is currently used to treat AD patients.
